# TPP - Deinococcus-Thermus

Organism: Deinococcus-Thermus
Source: RegPrecise 3
Regulator type: RNA regulatory element
Genomes: Deinococcus radiodurans R1 (6 genes); Thermus thermophilus HB27 (9 genes); Deinococcus geothermalis DSM 11300 (8 genes); Thermus aquaticus Y51MC23 (8 genes); Deinococcus deserti VCD115 (13 genes)

Regulated gene orthologs, most conserved first:
- thiB (Thiamin ABC transporter, substrate-binding component): 5 of 5 genomes (DR0262, TTC1456, Dgeo_1933, TaqDRAFT_4918, Deide_15830)
- thiC (Thiamin biosynthesis protein ThiC): 5 of 5 genomes (DRA0175, TTC0319, Dgeo_1924, TaqDRAFT_3303, Deide_04510)
- thiE (Thiamin-phosphate pyrophosphorylase (EC 2.5.1.3)): 5 of 5 genomes (DRA0174, TTC0315, Dgeo_1923, TaqDRAFT_3299, Deide_04520)
- thiS (Sulfur carrier protein ThiS): 5 of 5 genomes (DRA0173, TTC0316, Dgeo_1922, TaqDRAFT_3300, Deide_04525)
- thiG (Thiazole biosynthesis protein ThiG): 5 of 5 genomes (DRA0172, TTC0317, Dgeo_1921, TaqDRAFT_3301, Deide_04530)
- thiD (Phosphomethylpyrimidine kinase (EC 2.7.4.7)): 5 of 5 genomes (DRA0171, TTC0321, Dgeo_1919, TaqDRAFT_3304, Deide_04550)
- thiP (Thiamin ABC transporter, permease protein): 4 of 5 genomes (TTC1455, Dgeo_1934, TaqDRAFT_4919, Deide_15850)
- thiO (Glycine oxidase ThiO (EC 1.4.3.19)): 4 of 5 genomes (TTC0318, Dgeo_1920, TaqDRAFT_3302, Deide_04540)
- niaP (Thiamin transporter, NiaP family): 1 of 5 genomes (TTC0320)
- Deide_15840 (Putative nuclease): 1 of 5 genomes (Deide_15840)
- thiQ2 (Thiamin ABC transporter, ATP-binding protein): 1 of 5 genomes (Deide_15860)
- Deide_15870 (Conserved hypothetical protein, precursor): 1 of 5 genomes (Deide_15870)
- thiN (Thiamin pyrophosphokinase (EC 2.7.6.2)): 1 of 5 genomes (Deide_15890)

Biological process: Thiamine biosynthesis
Effector: Thiamine pyrophosphate
Regulator family: RF00059
